Organism: Homo sapiens

Receptors in cell-cell communication lists:
SDC1 (Syndecan-1): listed by CellChatDB (via LIANA), CellChatDB v2, Cellinker (via LIANA), LIANA consensus, NicheNet v2, OmniPath ligrecextra; THBS signalling; ecm-receptor; KEGG: hsa04512; stimulation; PMID 1969657
CD36 (Platelet glycoprotein 4): listed by CellChatDB (via LIANA), CellChatDB v2, LIANA consensus, NicheNet v2, OmniPath ligrecextra; THBS signalling; ecm-receptor; KEGG: hsa04512; stimulation
CD47 (Leukocyte surface antigen CD47): listed by CellChatDB (via LIANA), CellChatDB v2, LIANA consensus, NicheNet v2, OmniPath ligrecextra; THBS signalling; ecm-receptor; KEGG: hsa04512; stimulation
ITGA3+ITGB1: listed by CellChatDB (via LIANA), CellChatDB v2, LIANA consensus, OmniPath ligrecextra; THBS signalling; ecm-receptor; KEGG: hsa04512
ITGAV+ITGB3: listed by CellChatDB (via LIANA), CellChatDB v2, LIANA consensus, OmniPath ligrecextra; THBS signalling; ecm-receptor; KEGG: hsa04512
SDC4 (Syndecan-4): listed by CellChatDB (via LIANA), CellChatDB v2, NicheNet v2, OmniPath ligrecextra; THBS signalling; ecm-receptor; KEGG: hsa04512; stimulation
ITGB1 (Integrin beta-1): listed by ConnectomeDB2025, NicheNet v2; PMID 32567740
FKBP1B (Peptidyl-prolyl cis-trans isomerase FKBP1B): listed by NicheNet v1; predicted
ITGA3 (Integrin alpha-3): listed by NicheNet v2
ITGA5 (Integrin alpha-5): listed by ConnectomeDB2025; PMID 32567740
ITGAV (Integrin alpha-V): listed by NicheNet v2
ITGB3 (Integrin beta-3): listed by NicheNet v2
ITGB5 (Integrin beta-5): listed by ConnectomeDB2025; PMID 32567740
LRP1 (Prolow-density lipoprotein receptor-related protein 1): listed by NicheNet v1; predicted
NOTCH1 (Neurogenic locus notch homolog protein 1): listed by ConnectomeDB2025; inferred from the human pair; PMID 23615612

Ligand: THBS4
Protein name: Thrombospondin-4